FADS2 (Homo sapiens): relations recorded in KEGG
Pathway Commons derived these pairs by rule from the database's reactions. Any PMIDs belong to those reactions, and may not test the pair.

FADS2 catalyses a step that follows the step catalysed by ACAD8; ACADM; ACADS; ACADSB; ACOX2; AKR1D1; CH25H; CHDH; CYP17A1; CYP21A2; DEGS1; GUSB; PLAAT3; RETSAT; SCLY; SDHA; SRD5A3.
FADS2 catalyses a step that precedes the step catalysed by ACAD8; ACADM; ACADS; ACADSB; ACOX2; AKR1D1; CH25H; CHDH; CYP17A1; CYP21A2; DEGS1; GUSB; RETSAT; SCLY; SDHA; SRD5A3.